EC 2.7.12.1: dual-specificity kinase (BRENDA) (part 2 of 5)

Jang, J.Y.; Kwak, K.J.; Kang, H. Molecular cloning and characterization of a cDNA encoding a kinase in Cucumis sativus and its expression by abiotic stress treatments (2004), Biochim. Biophys. Acta, 1679, 74-79.
Organisms: Cucumis sativus
Protein: Q7XJ65
Metals and ions: the expression level of the enzyme is not influenced by high salinity stress
Activators (+): cold stress increased the expression level
Inhibitors (-): drought stress decreased the expression level
Source tissue: leaf (low expression level); root; shoot
Cloning: single-copy gene, DNA and amino acid sequence determination and analysis, comparison of subdomain sequences with those of Arabidopsis thaliana
Names used: dual specificity protein kinase

Krupa, A.; Srinivasan, N. Diversity in domain architectures of Ser/Thr kinases and their homologues in prokaryotes (2005), BMC Genet., 6, 129.
Organisms: Acetivibrio thermocellus, Arabidopsis thaliana, Bradyrhizobium japonicum, Chlamydia sp., Chloroflexus aurantiacus, Clostridium acetobutylicum, Deinococcus radiodurans, Gloeobacter violaceus, Halobacterium salinarum, Leptospira interrogans, Mesorhizobium loti, Methanocaldococcus jannaschii, Methanosarcina acetivorans, Methanosarcina mazei, Methanothermobacter thermautotrophicus, Mycobacterium avium subsp. paratuberculosis, Mycobacterium tuberculosis variant bovis, Mycobacterium tuberculosis variant bovis AF2, Nitrosomonas europaea, Nostoc punctiforme, Pirellula sp., Pseudomonas aeruginosa, Pseudomonas putida, Pseudomonas syringae, Saccharolobus solfataricus, Streptomyces avermitilis, Streptomyces coelicolor, Sulfurisphaera tokodaii, Thermobifida fusca, Thermoplasma acidophilum, Thermoplasma volcanium, Thermospora curvatum, Trichodesmium erythraeum, Mycobacterium tuberculosis, Mycobacterium tuberculosis CDC 1551, Nostoc sp.
Protein: strain ATCC 27405 [Acetivibrio thermocellus]; strain CDC1551 and H37Rv [Mycobacterium tuberculosis, Mycobacterium tuberculosis CDC 1551]; strain PCC 7120 [Nostoc sp.]
Natural substrates and products: the enzyme is associated to ubiquinone biosynthesis [Halobacterium salinarum, Thermoplasma acidophilum, Nitrosomonas europaea, Saccharolobus solfataricus, Methanosarcina mazei, Thermoplasma volcanium, Sulfurisphaera tokodaii, Methanosarcina acetivorans]; the enzyme is associated with nitrate dissimilation involving the NirV domain [Chlamydia sp.]; the enzyme is involved in regulation of Mg-chelatase and chlorophyll biosynthesis [Arabidopsis thaliana, Nostoc sp.]
Substrates and products: the enzyme of strain PCC 7120 contains a pectinesterase domain catalyzing the hydrolysis of pectin, the enzyme probably interacts with chaperonic proteins via tetratrico peptide repeats TPR [Nostoc sp.]; the enzyme probably interacts with chaperonic proteins via tetratrico peptide repeats TPR [Mycobacterium tuberculosis, Saccharolobus solfataricus, Clostridium acetobutylicum, Streptomyces avermitilis, Leptospira interrogans, Sulfurisphaera tokodaii, Gloeobacter violaceus, Pirellula sp., Mycobacterium tuberculosis CDC 1551]
Localisation: membrane [Halobacterium salinarum, Thermoplasma acidophilum, Nitrosomonas europaea, Saccharolobus solfataricus, Methanosarcina mazei, Thermoplasma volcanium, Sulfurisphaera tokodaii, Methanosarcina acetivorans]
Post-translational modification: glycoprotein (the enzyme contains a O-sialoglycoprotein endopeptidase, OSGP, domain at the N-terminus, and is thus probably sialo-glycosylated) [Methanothermobacter thermautotrophicus, Halobacterium salinarum, Thermoplasma acidophilum, Methanocaldococcus jannaschii]
Subunits: enzyme domain determination and analysis, modular organization, the enzyme contains a C-terminal NirV domain and a TPR domain, an N-terminal protein kinase domain, overview [Chlamydia sp.]; enzyme domain determination and analysis, modular organization, the enzyme contains a O-sialoglycoprotein endopeptidase, OSGP, domain at the N-terminus [Methanothermobacter thermautotrophicus, Methanocaldococcus jannaschii]; enzyme domain determination and analysis, modular organization, the enzyme contains a O-sialoglycoprotein endopeptidase, OSGP, domain at the N-terminus, the enzyme contains an N-terminal ABC1 kinase domain and a putative transmembrane spanning segment at the C-terminus [Halobacterium salinarum, Thermoplasma acidophilum]; enzyme domain determination and analysis, modular organization, the enzyme contains a PP2C-like domain at the N-terminus [Pseudomonas putida, Pseudomonas syringae]; enzyme domain determination and analysis, modular organization, the enzyme contains a PP2C-like domain at the N-terminus, and 11 STYK-like sequences, overview [Pseudomonas aeruginosa]; enzyme domain determination and analysis, modular organization, the enzyme contains an N-terminal ABC1 kinase domain and a putative transmembrane spanning segment at the C-terminus [Methanosarcina mazei, Thermoplasma volcanium, Methanosarcina acetivorans]; enzyme domain determination and analysis, modular organization, the enzyme contains an N-terminal protein kinase domain and a hydrophobin-like region at the C-terminus, the latter plays a role in the recognition of D-alanyl-D-alanine dipeptides [Mycobacterium tuberculosis variant bovis]; enzyme domain determination and analysis, modular organization, the enzyme contains an universal stress induced protein associated domain, USPA [Bradyrhizobium japonicum, Mesorhizobium loti]; enzyme domain determination and analysis, modular organization, the enzyme contains an universal stress induced protein associated domain, USPA, and a C-terminal GUN4 domain, the latter binds magnesium-protoporphyrin IX [Arabidopsis thaliana]; enzyme domain determination and analysis, modular organization, the enzyme contains an universal stress induced protein associated domain, USPA, the enzyme contains an N-terminal ABC1 kinase domain and a putative transmembrane spanning segment at the C-terminus [Nitrosomonas europaea]; enzyme domain determination and analysis, modular organization, the enzyme contains N-terminal TPR repeats, followed by a GGDEF domain at the C-terminus, overview [Acetivibrio thermocellus]; enzyme domain determination and analysis, modular organization, the enzyme contains PQQ family repeats, which form beta-propeller-like structures and can serve as sites for the interaction with target proteins [Streptomyces coelicolor]; enzyme domain determination and analysis, modular organization, the enzyme contains PQQ family repeats, which form beta-propeller-like structures and can serve as sites for the interaction with target proteins, the enzyme also contains three to six NHL repeats, following the kinase domain, which are known to serve as protein interaction surfaces and might possess enzymic activity [Deinococcus radiodurans]; enzyme domain determination and analysis, modular organization, the enzyme contains several tetratrico peptide repeats [Clostridium acetobutylicum, Leptospira interrogans, Gloeobacter violaceus, Pirellula sp.]; enzyme domain determination and analysis, modular organization, the enzyme contains several tetratrico peptide repeats and a C-terminal GUN4 domain, the latter binds magnesium-protoporphyrin IX, the enzyme of strain PCC 7120 contains a pectinesterase domain catalyzing the hydrolysis of pectin, and WD repeats [Nostoc sp.]; enzyme domain determination and analysis, modular organization, the enzyme contains several tetratrico peptide repeats, and three to six NHL repeats, following the kinase domain, which are known to serve as protein interaction surfaces and might possess enzymic activity, the enzyme also contains an N-terminal protein kinase domain and a hydrophobin-like region at the C-terminus, the latter plays a role in the recognition of D-alanyl D-alanine dipeptides [Mycobacterium tuberculosis]
Subunits: enzyme domain determination and analysis, modular organization, the enzyme contains several tetratrico peptide repeats, the enzyme contains an N-terminal ABC1 kinase domain and a putative transmembrane spanning segment at the C-terminus [Saccharolobus solfataricus, Sulfurisphaera tokodaii]; enzyme domain determination and analysis, modular organization, the enzyme contains several tetratrico peptide repeats, the enzyme contains PQQ family repeats, which form beta-propeller-like structures and can serve as sites for the interaction with target proteins [Streptomyces avermitilis]; enzyme domain determination and analysis, modular organization, the enzyme contains WD repeats [Thermobifida fusca, Chloroflexus aurantiacus, Nostoc punctiforme, Trichodesmium erythraeum, Thermospora curvatum]; enzyme domain determination and analysis, unique modular organization, the enzyme contains an N-terminal protein kinase domain, a central transmembrane domain, and a C-terminal peptidyl-prolyl cis-trans isomerase domain [Mycobacterium avium subsp. paratuberculosis]
Cloning: sequence analysis for enzyme domain determination [Methanothermobacter thermautotrophicus, Bradyrhizobium japonicum, Arabidopsis thaliana, Pseudomonas aeruginosa, Pseudomonas putida, Halobacterium salinarum, Thermoplasma acidophilum, Nitrosomonas europaea, Mycobacterium tuberculosis, Streptomyces coelicolor, Pseudomonas syringae, Saccharolobus solfataricus, Clostridium acetobutylicum, Mycobacterium tuberculosis variant bovis, Mesorhizobium loti, Methanocaldococcus jannaschii, Nostoc sp., Thermobifida fusca, Chloroflexus aurantiacus, Deinococcus radiodurans, Acetivibrio thermocellus, Streptomyces avermitilis, Methanosarcina mazei, Chlamydia sp., Mycobacterium avium subsp. paratuberculosis, Thermoplasma volcanium, Leptospira interrogans, Nostoc punctiforme, Sulfurisphaera tokodaii, Methanosarcina acetivorans, Gloeobacter violaceus, Trichodesmium erythraeum, Pirellula sp., Thermospora curvatum]
Names used: Ser/Thr/Tyr kinase [Methanothermobacter thermautotrophicus, Bradyrhizobium japonicum, Arabidopsis thaliana, Pseudomonas aeruginosa, Pseudomonas putida, Halobacterium salinarum, Thermoplasma acidophilum, Nitrosomonas europaea, Mycobacterium tuberculosis, Streptomyces coelicolor, Pseudomonas syringae, Saccharolobus solfataricus, Clostridium acetobutylicum, Mycobacterium tuberculosis variant bovis, Mesorhizobium loti, Methanocaldococcus jannaschii, Nostoc sp., Thermobifida fusca, Chloroflexus aurantiacus, Deinococcus radiodurans, Acetivibrio thermocellus, Streptomyces avermitilis, Methanosarcina mazei, Chlamydia sp., Mycobacterium avium subsp. paratuberculosis, Thermoplasma volcanium, Leptospira interrogans, Nostoc punctiforme, Sulfurisphaera tokodaii, Methanosarcina acetivorans, Gloeobacter violaceus, Trichodesmium erythraeum, Pirellula sp., Thermospora curvatum]; STYK [Methanothermobacter thermautotrophicus, Bradyrhizobium japonicum, Arabidopsis thaliana, Pseudomonas aeruginosa, Pseudomonas putida, Halobacterium salinarum, Thermoplasma acidophilum, Nitrosomonas europaea, Mycobacterium tuberculosis, Streptomyces coelicolor, Pseudomonas syringae, Saccharolobus solfataricus, Clostridium acetobutylicum, Mycobacterium tuberculosis variant bovis, Mesorhizobium loti, Methanocaldococcus jannaschii, Nostoc sp., Thermobifida fusca, Chloroflexus aurantiacus, Deinococcus radiodurans, Acetivibrio thermocellus, Streptomyces avermitilis, Methanosarcina mazei, Chlamydia sp., Mycobacterium avium subsp. paratuberculosis, Thermoplasma volcanium, Leptospira interrogans, Nostoc punctiforme, Sulfurisphaera tokodaii, Methanosarcina acetivorans, Gloeobacter violaceus, Trichodesmium erythraeum, Pirellula sp., Thermospora curvatum]

Rudrabhatla, P.; Rajasekharan, R. Mutational analysis of stress-responsive peanut dual specificity protein kinase. Identification of tyrosine residues involved in regulation of protein kinase activity (2003), J. Biol. Chem., 278, 17328-17335.
Organisms: Arachis hypogaea
Natural substrates and products: the enzyme is developmentally regulated
Substrates and products: ATP + histone H1 -> ADP + phosphorylated histone H1
Cofactors: ATP (binding site residue Tyr317 is important)
Activators (+): the enzyme is induced by abiotic stresses, the activation loop is located between subdomains VII and VIII, phosphorylation at Tyr317, Tyr297, and Tyr148 activates the enzyme
KM: 0.006 mM for histone H1 (recombinant mutant Y213F); 0.007 mM for histone H1 (recombinant wild-type enzyme); 0.009 mM for histone H1 (recombinant wild-type enzyme); 0.011 mM for histone H1 (recombinant mutants Y148F and Y297F); 0.012 mM for histone H1 (recombinant mutant Y317F); 0.019 mM for ATP (recombinant mutant Y213F); 0.034 mM for ATP (recombinant wild-type enzyme); 0.059 mM for ATP (recombinant mutant Y317F); 0.081 mM for ATP (recombinant mutant Y297F); 0.107 mM for ATP (recombinant mutant Y148F)
kcat: 0.26 s-1 for ATP (recombinant mutant Y317F); 0.54 s-1 for ATP (recombinant mutant Y297F); 1.02 s-1 for ATP (recombinant mutant Y148F); 3.09 s-1 for histone H1 (recombinant mutant Y148F); 3.3 s-1 for histone H1 (recombinant mutant Y317F); 3.71 s-1 for histone H1 (recombinant mutant Y297F); 4.74 s-1 for histone H1 (recombinant mutant Y317F); 5.25 s-1 for ATP (recombinant wild-type enzyme); 14.5 s-1 for ATP (recombinant mutant Y213F); 18.4 s-1 for histone H1 (recombinant mutant Y213F)
Post-translational modification: phosphoprotein (MALDI-MS phosphorylation site mapping, the enzyme performs autophosphorylation within the ATP binding site at Tyr148 and Tyr317, at Tyr213 of the activation loop, and at Tyr297 in the C-terminus)
Variants: Y148F (site-directed mutagenesis, ATP binding site residue, the mutant is unable to phosphorylate histone and is not phosphorylated itself); Y213F (site-directed mutagenesis, TEY motif residue, the mutant shows 4fold increased autophosphorylation and 2.8fold increased activity with ATP and histone compared to the wild-type enzyme); Y297F (site-directed mutagenesis, inactive mutant enzyme); Y317F (site-directed mutagenesis, ATP binding site residue, the mutant is unable to phosphorylate histone and is not phosphorylated itself)
Subunits: analysis of sequence motifs
Cloning: overexpression of His-tagged wild-type and mutant enzymes in Escherichia coli strain BL21(DE3)
Purification: recombinant His-tagged wild-type and mutant enzymes from Escherichia coli strain BL21(DE3) by nickel affinity chromatography
Names used: serine/threonine/tyrosine protein kinase; STY protein kinase

Gu, Z.; Wang, J.; Huang, J.; Zhang, H. Cloning and characterization of a novel rice gene family encoding putative dual-specificity protein kinases, involved in plant responses to abiotic and biotic stresses (2005), Plant Sci., 169, 470-477.
Organisms: Oryza sativa
Protein: DPK4 (Q84U74), DPK3 (Q8GV28), DPK2 (Q8GV29), DPK1 (Q8GV30) (DPK4 (Q84U74): isozyme DPK4; ssp. japonica, cv. Jiucaiqing, four isozymes DPK1-DPK4; DPK3 (Q8GV28): isozyme DPPK3; ssp. japonica, cv. Jiucaiqing, four isozymes DPK1-DPK4; DPK2 (Q8GV29): isozyme DPK2; ssp. japonica, cv. Jiucaiqing, four isozymes DPK1-DPK4; DPK1 (Q8GV30): isozyme DPK1; ssp. japonica, cv. Jiucaiqing, four isozymes DPK1-DPK4)
Natural substrates and products: the enzyme is involved in response to plant abiotic and biotic stresses
Activators (+): abscisic acid (induces the expression of isozymes DPK1-DPK3 in seedlings); high salinity, drought, and blast by fungus Magnaporthe grisea induce the expression of isozymes DPK1-DPK3 in seedlings
Source tissue: leaf (high expression of DPK1); leaf (low expression of DPK4); leaf (moderate expression of DPK2); leaf (moderate expression of DPK3); tissue-specific expression of isozymes; root (low expression of DPK4); root (moderate expression of DPK3); seedling; spike (high expression of DPK1 in immature spikes); spike (low expression of DPK4); stem (low expression of DPK2); stem (low expression of DPK4)
Cloning: isozyme DPK1, DNA and amino acid sequence determination and analysis, gene mapping, expression analysis under stress conditions; isozyme DPK2, DNA and amino acid sequence determination and analysis, gene mapping, expression analysis under stress conditions; isozyme DPK3, DNA and amino acid sequence determination and analysis, gene mapping, expression analysis under stress conditions; isozyme DPK4, DNA and amino acid sequence determination and analysis, gene mapping, expression analysis under stress conditions
Names used: DPK; dual-specificity protein kinase

Lerner-Marmarosh, N.; Shen, J.; Torno, M.D.; Kravets, A.; Hu, Z.; Maines, M.D. Human biliverdin reductase: A member of the insulin receptor substrate family with serine/threonine/tyrosine kinase activity (2005), Proc. Natl. Acad. Sci. USA, 102, 7109-7114.
Organisms: Homo sapiens
Natural substrates and products: ATP + insulin receptor kinase substrate 1 -> ADP + phosphorylated insulin receptor kinase substrate 1 (phosphorylation at serine residues, overview, the enzyme is involved in the insulin signaling pathway)
Substrates and products: ATP + casein -> ADP + phosphorylated casein; ATP + insulin receptor kinase substrate 1 -> ADP + phosphorylated insulin receptor kinase substrate 1 (phosphorylation at serine residues leading to blockage of insulin action, overview); ATP + myelin basic protein -> ADP + phosphorylated myelin basic protein; the enzyme performs autophosphorylation at Thr202, Tyr72 and Tyr83, the enzyme also shows biliverdin reductase activity
Cofactors: ATP
Metals and ions: Mg2+ (required for kinase activity); Mn2+ (essential for autophosphorylation activity, cannot be substituted by Mg2+, Ca2+, or Zn2+)
Inhibitors (-): genistein; Zn2+ (inhibits the autophosphoylation, which cannot be reversed by Mn2+ addition)
Post-translational modification: phosphoprotein (the enzyme autophosphorylates at Thr202, Tyr72 and Tyr83, the insulin-activated insulin receptor kinase phosphorylates Y198 in the YMKM motif, Y228 in the YLSF motif, and Y291)
Variants: enzyme knock-out leads to increased D-glucose uptake in response to insulin
pH optimum: 8.4 (assay at)
Temperature optimum: 30 °C (assay at)
Cloning: expression in Escherichia coli strain DH5alpha as GST-fusion protein, expression in 293A cells
Purification: recombinant GST-fusion protein from Escherichia coli strain DH5alpha by glutathione affinity chromatography
Names used: biliverdin reductase; BVR; the enzyme belongs to the insulin receptor substrate family; serine/threonine/tyrosine kinase

Liu, F.; Liang, Z.; Wegiel, J.; Hwang, Y.W.; Iqbal, K.; Grundke-Iqbal, I.; Ramakrishna, N.; Gong, C.X. Overexpression of Dyrk1A contributes to neurofibrillary degeneration in Down syndrome (2008), FASEB J., 22, 3224-3233.
Organisms: Homo sapiens
Protein: DYRK1A (Q13627) (adult patients with Down syndrome)
Substrates and products: participation in regulating tau phosphorylation, provides a novel mechanism leading to neurofibrillary pathology in Down syndrome
Specific activity: presence of an extra copy of the Dyrk1A gene due to trisomy 21 results in overexpression of Dyrk1A and elevated kinase activity in brain of Down syndrome patients, tau phosphorylation, enzyme kinetics, and Dyrk1A kinase assays, nuclear and cytoplasmic Dyrk1A may contribute to Down syndrome via different mechanisms
Localisation: cytoplasm; nucleus
Source tissue: brain; neuron
Purification: gel filtration
Application: medicine (molecular mechanism by which neurofibrillary degeneration occurs in adults with Down syndrome)
Names used: DYRK1A

Liang, Y.J.; Chang, H.S.; Wang, C.Y.; Yu, W.C. DYRK1A stabilizes HPV16E7 oncoprotein through phosphorylation of the threonine 5 and threonine 7 residues (2008), Int. J. Biochem. Cell Biol., 40, 2431-2441.
Organisms: Homo sapiens
Protein: DYRK1A (Q13627)
Substrates and products: phosphorylation of viral protein E7 of human papillomvirus HPV16, DYRK1A increases the transforming potential of HPV16-infected cells because of the greater stability of phosphorylated HPV16E7
Specific activity: stabilization of viral oncoproteins E6 and E7 of HPV16 by phosphorylation the threonine 5 and threonine 7 residues, substitution mutations, in vitro and in vivo interaction with HPV16E7, half-life of E7 protein extended by replacing threonine 5 and 7 residues with aspartic acid, DYRK1A-induced phosphorylation protects E7 from degradation, as a consequence inactivation of the tumor suppressor pRb is increased
Source tissue: CaSki cell (transfection analysis); NCI-H1299 cell (transfection analysis); U2-OS cell (transfection analysis, degradation of the tumor suppressor pRb in a dose-dependent manner based on the accumulation of HPV16E7 generated by DYRK1A transfection)
Variants: K188R (kinase-dead DYRK1 mutant)
pH optimum: 7.4 (assay at)
Temperature optimum: 30 °C (assay at)
Cloning: transfected into NIH-3T3 cells; wild-type and mutant DNA fragments of DYRK1A, vectors pCMV-Tag2B, pRK5, pCITE4, pGEX-5X-1, pCDNA3-HA
Purification: gel filtration, SDS-PAGE
Application: medicine (phosphorylation and regulation of the oncogene E7 of human papillomvirus HPV16)
Names used: DYRK1A

Shi, J.; Zhang, T.; Zhou, C.; Chohan, M.O.; Gu, X.; Wegiel, J.; Zhou, J.; Hwang, Y.W.; Iqbal, K.; Grundke-Iqbal, I.; Gong, C.X.; Liu, F. Increased dosage of Dyrk1A alters alternative splicing factor (ASF)-regulated alternative splicing of tau in Down syndrome (2008), J. Biol. Chem., 283, 28660-28669.
Organisms: Homo sapiens
Protein: DYRK1A (Q13627) (Homo sapiens; adult individuals with Down syndrome)
Substrates and products: increased dosage of Dyrk1A in brains of individuals with Down syndrome (DS) correlates to increased level of 3R-tau protein, abnormal hyperphosphorylation and aggregation of tau proteins, leads to neurofibrillary degeneration in Down syndrome
Specific activity: imbalance of 3R-tau and 4R-tau proteins attributed to Dyrk1A-induced dysregulation of alternative splicing factor (ASF), Dyrk1A phosphorylates alternative splicing factor (ASF) at Ser-227, Ser-234, and Ser-238, Dyrk1A inhibits the role of alternative splicing factor (ASF) in tau exon 10 inclusion, splicing of exon 10 of tau protein quantified, interaction between alternative splicing factor (ASF) and Dyrk1A, model for the inhibitory role of Dyrk1A in tau exon 10 inclusion via phosphorylation of ASF
Source tissue: brain (expression analysis in); HEK-293T cell (co-transfection studies in); HeLa cell (co-localization study in); SH-SY5Y cell (co-expression experiments in)
Variants: K188R (kinase-dead Dyrk1A construct)
Cloning: recombinant Dyrk1A-protein expressed in mammalian expression vector pcDNA3, wild-type and mutant
Purification: gel filtration
Application: medicine (involvement of early onset tauopathy in individuals with Down syndrome, research and development of therapeutics for tauopathies)
Names used: DYRK1A

Bogacheva, O.; Bogachev, O.; Menon, M.; Dev, A.; Houde, E.; Valoret, E.I.; Prosser, H.M.; Creasy, C.L.; Pickering, S.J.; Grau, E.; Rance, K.; Livi, G.P.; Karur, V.; Erickson-Miller, C.L.; Wojchowski, D.M. DYRK3 dual-specificity kinase attenuates erythropoiesis during anemia (2008), J. Biol. Chem., 283, 36665-36675.
Organisms: Mus musculus
Protein: Dyrk3 (Q922Y0) (wild-type and transgenic mice, C57BL/6J strain, EpoR-HM mice)
Substrates and products: DYRK3 attenuates red cell production selectively during anemia
Specific activity: increased reticulocyte production in DYRK3-knockout mice in response to hemolytic anemia due to DYRK3 deficiency, elevated reticulocyte and red cell formation in DYRK3-knockout mice after 5-fluorouracil-induced anemia, short term transplant experiments, DYRK3-knockout progenitors support enhanced erythroblast formation, erythropoietic advantages due to DYRK3-deficiency observed in 5-fluorouracil-treated mice expressing a compromised erythropoietin receptor EPOR-HM allele, transgenic pA2gata1-DYRK3 mice produce fewer reticulocytes during hemolytic anemia, pA2gata1-DYRK3 progenitors compromised in late pro-erythroblast formation ex vivo, DYRK3 inhibits transcriptional response pathways mediated by nuclear factor of activated T cells (NFAT) in erythroid K562 cells
Source tissue: erythroblast (DYRK3 expression in, ex vivo analysis of erythroid progenitor cells of DYRK3-knockout mice); testis (DYRK3 expression in)
Cloning: genomic clones of DYRK3 isolated from a 129svJ Lambda phage library, transgenic mice generated, DYRK3 gene deletion in E14 ES cells using a floxed PGKneo targeting vector, targeted cells injected into C57BL/6J blastocysts, transgenic pA2gata1-DYRK3 mice prepared using an Myc epitope-tagged mDYRK3 cDNA within a pA2gata1 vector
Application: medicine (role of DYRK3 as an erythropoietic suppressor selectively during stress erythropoiesis, possible candidate for targeting by small molecule inhibitors as potentially important anti-anemia agents)
Names used: DYRK3

Ryoo, S.R.; Cho, H.J.; Lee, H.W.; Jeong, H.K.; Radnaabazar, C.; Kim, Y.S.; Kim, M.J.; Son, M.Y.; Seo, H.; Chung, S.H.; Song, W.J. Dual-specificity tyrosine(Y)-phosphorylation regulated kinase 1A-mediated phosphorylation of amyloid precursor protein: evidence for a functional link between Down syndrome and Alzheimers disease (2008), J. Neurochem., 104, 1333-1344.
Organisms: Homo sapiens
Protein: DYRK1A (Q13627)
Substrates and products: DYRK1A-mediated phosphorylation of the beta-amyloid (Ab) precursor protein APP
Specific activity: phosphorylation of the beta-amyloid (Ab) precursor protein APP at the threonine residue 668 by DYRK1A shown in vitro and in mammalian cells, overexpression of the human DYRK1A protein in transgenic mice reveals increased amounts of phophorylated APP precursor protein, increased amounts of phosphorylated APP precursor protein in brains of Down syndrome patients
Source tissue: brain (expressed in); HEK-293T cell (transfection analysis)
pH optimum: 7 (assay at)
Temperature optimum: 30 °C (assay at)
Cloning: expressed in Escherichia coli BL21(DE3) codon plus RIL, plasmid pcDNA3.1
Purification: gel filtration, SDS-PAGE
Application: medicine (potential link between Down syndrome and Alzheimers disease by activity of DYRK1A, overexpression of DYRK1A in patients with Down syndrome may play a role in accelerating pathogenesis of Alzheimers disease through phosphorylation of the beta-amyloid (Ab) precursor protein APP, therapeutics that inhibit DYRK1A expression and/or kinase activity suggested as a possibility to suppress the early-onset of Alzheimers disease and mental retardation in Down syndrome patients)
Names used: DYRK1A

Arque, G.; Fotaki, V.; Fernandez, D.; Martinez de Lagran, M.; Arbones, M.L.; Dierssen, M. Impaired spatial learning strategies and novel object recognition in mice haploinsufficient for the dual specificity tyrosine-regulated kinase-1A (Dyrk1A) (2008), PLoS ONE, 3, e2575.
Organisms: Mus musculus
Protein: Dyrk1a (Q61214) (wild-type and transgenic mice, mice heterozygous for a Dyrk1A targeted mutation (Dyrk1A+/2), maintained in a C57BL/6J-129Ola (C57-129) mixed genetic background)
Substrates and products: role of Dyrk1A in cognitive phenotypes of monosomy 21
Specific activity: mice heterozygous for a Dyrk1A targeted mutation (Dyrk1A+/2) and wild-type, behavioral tests, non-searching and learning strategies in the Morris water maze test, swimming test, object recognition test, profound effect on phenotype by removal of single gene, haploinsufficiency of DYRK1A might contribute to an impairment of cognitive functions and stress coping behavior in human monosomy 21
Names used: DYRK1A

Kapitulnik, J.; Maines, M.D. Pleiotropic functions of biliverdin reductase: cellular signaling and generation of cytoprotective and cytotoxic bilirubin (2009), Trends Pharmacol. Sci., 30, 129-137.
Organisms: Homo sapiens
Natural substrates and products: biliverdin + ? -> bilirubin +
Substrates and products: biliverdin + ? -> bilirubin +
Cofactors: ATP
Activators (+): H2O2 the kinase activity of biliverdin reductase is stimulated by generators of free radicals such as H2O2; sodium arsenite the kinase activity of biliverdin reductase is stimulated by generators of free radicals such as sodium arsenite
Function: physiological function human biliverdin reductase is an upstream activator of the insulin/insulin growth factor-1 and mitogen-activated protein kinase signaling pathways, and also a basic-leucine-zipper DNA/chromatin-binding transcription factor, an activator and anchor protein for translocation of protein kinase C betaII and zeta isozymes within cell compartments, and a kinase kinase for their activation. Biliverdin reductase is essential for mitogen-activated protein kinase-extracellular signal-regulated kinase 1/2-eukaryotic-like protein kinase signaling and has been identified as the cytoplasm-nuclear heme transporter of extracellular signal-regulated kinase 1/2 and hematin
Names used: biliverdin reductase human biliverdin reductase is a dual-specificity kinase (Ser/Thr and Tyr); BVR

Wegiel, J.; Dowjat, K.; Kaczmarski, W.; Kuchna, I.; Nowicki, K.; Frackowiak, J.; Mazur Kolecka, B.; Wegiel, J.; Silverman, W.P.; Reisberg, B.; Deleon, M.; Wisniewski, T.; Gong, C.X.; Liu, F.; Adayev, T.; Chen-Hwang, M.C.; Hwang, Y.W. The role of overexpressed DYRK1A protein in the early onset of neurofibrillary degeneration in Down syndrome (2008), Acta Neuropathol., 116, 391-407.
Organisms: Homo sapiens
Natural substrates and products: ATP + tau protein-L-Thr434 -> ADP + [tau protein]-L-Thr434 phosphate
Cofactors: ATP
Function: malfunction (overexpressed DYRK1A contributes to neurofibrillary degeneration in Down syndrome more significantly than in subjects with two copies of the DYRK1A gene and sporadic Alzheimers disease)
Expression: up-regulated (there are higher levels of full-length DYRK1A in the brains of patients with Down syndrome when compared to control brains)
Source tissue: brain
Names used: DYRK1A; minibrain kinase/dual-specificity tyrosine phosphorylated and regulated kinase 1A

Murakami, N.; Bolton, D.; Hwang, Y.W. Dyrk1A binds to multiple endocytic proteins required for formation of clathrin-coated vesicles (2009), Biochemistry, 48, 9297-305.
Organisms: Rattus norvegicus
Natural substrates and products: ATP + dynamin 1 -> ADP + phosphorylated dynamin 1; neither clathrin heavy chain nor endophilin 1 is phosphorylated by the Dyrk1A
Cofactors: ATP
Localisation: cytoplasm
Source tissue: brain; neuron
Molecular weight: 90000 Da (SDS-PAGE)
pH stability: 6.5-7.4 (the kinase is resistant to high salt and Triton X-100 extraction at pH 6.5. At pH 7.4, the kinase becomes soluble to some extent after treatment with Triton X-100 and 1.0 M NaCl)
Organic solvents: Triton X-100 (the kinase is resistant to high salt and Triton X-100 extraction at pH 6.5. At pH 7.4, the kinase becomes soluble to some extent after treatment with Triton X-100 and 1.0 M NaCl)
Purification: hydroxylapatite column chromatography
Names used: dual-specificity tyrosine phosphorylation-regulated kinase; DYRK1A

Koo, K.A.; Kim, N.D.; Chon, Y.S.; Jung, M.S.; Lee, B.J.; Kim, J.H.; Song, W.J. QSAR analysis of pyrazolidine-3,5-diones derivatives as Dyrk1A inhibitors (2009), Bioorg. Med. Chem. Lett., 19, 2324-2328.
Organisms: Homo sapiens
Inhibitors (-): (4Z)-1-(3,4-dichlorophenyl)-4-(4-hydroxy-3-methoxybenzylidene)pyrazolidine-3,5-dione (82.6% inhibition at 0.01 mM); (4Z)-1-(3,4-dichlorophenyl)-4-(4-hydroxy-3-nitrobenzylidene)pyrazolidine-3,5-dione (76% inhibition at 0.01 mM); (4Z)-1-(3,4-dichlorophenyl)-4-(4-hydroxybenzylidene)pyrazolidine-3,5-dione (73% inhibition at 0.01 mM); (4Z)-1-(4-fluorophenyl)-4-(4-hydroxy-3-methoxybenzylidene)pyrazolidine-3,5-dione (44% inhibition at 0.01 mM); (4Z)-4-(4-hydroxy-3-methoxybenzylidene)-1-(4-methoxyphenyl)pyrazolidine-3,5-dione (55% inhibition at 0.01 mM); 4-[(4Z)-4-(4-hydroxy-3-methoxybenzylidene)-3,5-dioxopyrazolidin-1-yl]benzonitrile (78% inhibition at 0.01 mM); harmine; HCD160 (82.6% inhibition at 0.01 mM); roscovitine (63% inhibition at 0.01 mM)
IC50: 0.0006 mM for (4Z)-1-(3,4-dichlorophenyl)-4-(4-hydroxy-3-nitrobenzylidene)pyrazolidine-3,5-dione (for autophosphorylation); 0.0006 mM for 4-[(4Z)-4-(4-hydroxy-3-methoxybenzylidene)-3,5-dioxopyrazolidin-1-yl]benzonitrile (for autophosphorylation); 0.001 mM for harmine; 0.0012 mM for (4Z)-4-(4-hydroxy-3-methoxybenzylidene)-1-(4-methoxyphenyl)pyrazolidine-3,5-dione (for autophosphorylation); 0.0025 mM for (4Z)-1-(3,4-dichlorophenyl)-4-(4-hydroxy-3-methoxybenzylidene)pyrazolidine-3,5-dione (for autophosphorylation); 0.0025 mM for (4Z)-1-(3,4-dichlorophenyl)-4-(4-hydroxybenzylidene)pyrazolidine-3,5-dione (for autophosphorylation); 0.0025 mM for (4Z)-1-(4-fluorophenyl)-4-(4-hydroxy-3-methoxybenzylidene)pyrazolidine-3,5-dione (for autophosphorylation)
Cloning: expressed in Mus musculus
Names used: dual specificity tyrosine phosphorylation regulated kinase 1A; Dyrk1A kinase